Candidate Homo sapiens genes, from OCR of the figure and alias matching: CS, SUCLA2, HP

Caption: Rectangles indicate metabolic changes in the hippocampus (HP), whereas triangles indicate metabolic changes in the prefrontal cortex (PFC). Upper rectangles and triangles indicate changes in the CSDS + PLA group compared with the CON + PLA group. Lower rectangles and triangles indicate changes in the CSDS + NBP group compared with the CSDS + PLA group. Red represents upregulation, green represents downregulation, and yellow represents no significant change. Abbreviations: TCA tricarboxylic acid, G6P glucose-6-phosphate, F6P fructose-6-phosphate, F-1 6-BP fructose-6- biphosphate, DHAP dihydroxyacetone phosphate, 3-PG 3-phospho-glycerate, PEP phosphoenolpyruvate, ATP adenosine triphosphate, TPP thiamine pyrophosphate, NAD nicotinamide adenine dinucleotide, NADH reduced form of nicotinamide adenine dinucleotide, GTP guanosine triphosphate, FADH2 reduced flavin adenine dinucleotide, CS citrate synthase, IDH isocitrate dehydrogenase, Sucla2-GDP beta subunit of succinate-coenzyme A ligase GDP-forming, MDH malate dehydrogenase, IMP inosine monophosphate, AMP adenosine 5’-monophosphate, ADP adenosine diphosphate, GMP guanosine monophosphate, GDP guanosine diphosphate, CREB cAMP response element-binding protein, P2rx1 purinergic receptor P2X, ligand-gated ion channel 1.
Paper: Dl-3-n-butylphthalide attenuates mouse behavioral deficits to chronic social defeat stress by regulating energy metabolism via AKT/CREB signaling pathway. Wei Wang, et al. Transl Psychiatry. 2020;10:49. PMC7026059, F5
Pathway figure: Dl-3-n-butylphthalide attenuates mouse behavioral deficits to chronic social defeat stress by regulating energy metabolism via AKT/CREB signaling pathway
